Organism: Homo sapiens

Regulation collected from pathway and interaction resources:
BTK (Tyrosine-protein kinase BTK) acts on [this gene product] [HPRD, InnateDB, PhosphoPoint, SPIKE; PMID 12724322, 17932028]
HMGB1 (High mobility group protein B1) inhibits [this gene product] [CellTalkDB, InnateDB, Wang; PMID 24267232, 17417641]
CD14 (Monocyte differentiation antigen CD14) acts on [this gene product] [CellTalkDB, InnateDB; PMID 21078886]
HRAS (GTPase HRas) acts on [this gene product] [CellTalkDB, EMBRACE, Fantom5, HPRD, Ramilowski2015, iTALK; PMID 12867418]
HSP90B1 (Endoplasmin) acts on [this gene product] [CellTalkDB, Fantom5, iTALK; PMID 17275357]
MMP9 (Matrix metalloproteinase-9) acts on [this gene product] [CellTalkDB; PMID 23827939]
RNF216 (E3 ubiquitin-protein ligase RNF216) inhibits [this gene product] [HPRD, InnateDB, SIGNOR; PMID 15107846]
Signalling regulators without a cited paper, each activates [this gene product]: EEA1 [Wang]
Signalling regulators without a cited paper, each inhibits [this gene product]: TNF [Wang]
NFKB1 complex represses transcription of [this gene product] [ExTRI, NTNU.Curated, TRRUST; PMID 15294971, 20980631, 25194054]
NFKB1+NFKB2 complex represses transcription of [this gene product] [ExTRI, NTNU.Curated, TRRUST; PMID 15294971, 20980631, 25194054]
NFKB1+REL complex represses transcription of [this gene product] [ExTRI, NTNU.Curated, TRRUST; PMID 15294971, 20980631, 25194054]
NFKB1+RELA complex represses transcription of [this gene product] [ExTRI, NTNU.Curated, TRRUST; PMID 15294971, 20980631, 25194054]
NFKB1+RELB complex represses transcription of [this gene product] [ExTRI, NTNU.Curated, TRRUST; PMID 15294971, 20980631, 25194054]
NFKB2 complex represses transcription of [this gene product] [ExTRI, NTNU.Curated, TRRUST; PMID 15294971, 20980631, 25194054]
NFKB2+REL complex represses transcription of [this gene product] [ExTRI, NTNU.Curated, TRRUST; PMID 15294971, 20980631, 25194054]
NFKB2+RELA complex represses transcription of [this gene product] [ExTRI, NTNU.Curated, TRRUST; PMID 15294971, 20980631, 25194054]
NFKB2+RELB complex represses transcription of [this gene product] [ExTRI, NTNU.Curated, TRRUST; PMID 15294971, 20980631, 25194054]
REL complex represses transcription of [this gene product] [ExTRI, NTNU.Curated, TRRUST; PMID 15294971, 20980631, 25194054]
RELA complex represses transcription of [this gene product] [ExTRI, NTNU.Curated, TRRUST; PMID 15294971, 20980631, 25194054]
RELA+RELB complex represses transcription of [this gene product] [ExTRI, NTNU.Curated, TRRUST; PMID 15294971, 20980631, 25194054]
RELB complex represses transcription of [this gene product] [ExTRI, NTNU.Curated, TRRUST; PMID 15294971, 20980631, 25194054]
REL+RELA complex represses transcription of [this gene product] [ExTRI, NTNU.Curated, TRRUST; PMID 15294971, 20980631, 25194054]
REL+RELB complex represses transcription of [this gene product] [ExTRI, NTNU.Curated, TRRUST; PMID 15294971, 20980631, 25194054]
FOSB+JUN complex represses transcription of [this gene product] [ExTRI, NTNU.Curated; PMID 15294971, 22853846]
FOSB+JUNB complex represses transcription of [this gene product] [ExTRI, NTNU.Curated; PMID 15294971, 22853846]
FOSB+JUND complex represses transcription of [this gene product] [ExTRI, NTNU.Curated; PMID 15294971, 22853846]
FOSL1+JUN complex represses transcription of [this gene product] [ExTRI, NTNU.Curated; PMID 15294971, 22853846]
FOSL1+JUNB complex represses transcription of [this gene product] [ExTRI, NTNU.Curated; PMID 15294971, 22853846]
FOSL1+JUND complex represses transcription of [this gene product] [ExTRI, NTNU.Curated; PMID 15294971, 22853846]
FOSL2+JUN complex represses transcription of [this gene product] [ExTRI, NTNU.Curated; PMID 15294971, 22853846]
FOSL2+JUNB complex represses transcription of [this gene product] [ExTRI, NTNU.Curated; PMID 15294971, 22853846]
FOSL2+JUND complex represses transcription of [this gene product] [ExTRI, NTNU.Curated; PMID 15294971, 22853846]
FOS+JUN complex represses transcription of [this gene product] [ExTRI, NTNU.Curated; PMID 15294971, 22853846]
FOS+JUNB complex represses transcription of [this gene product] [ExTRI, NTNU.Curated; PMID 15294971, 22853846]
FOS+JUND complex represses transcription of [this gene product] [ExTRI, NTNU.Curated; PMID 15294971, 22853846]
JUN complex represses transcription of [this gene product] [ExTRI, NTNU.Curated; PMID 15294971, 22853846]
JUNB complex represses transcription of [this gene product] [ExTRI, NTNU.Curated; PMID 15294971, 22853846]
JUNB+JUND complex represses transcription of [this gene product] [ExTRI, NTNU.Curated; PMID 15294971, 22853846]
JUND complex represses transcription of [this gene product] [ExTRI, NTNU.Curated; PMID 15294971, 22853846]
JUN+JUNB complex represses transcription of [this gene product] [ExTRI, NTNU.Curated; PMID 15294971, 22853846]
JUN+JUND complex represses transcription of [this gene product] [ExTRI, NTNU.Curated; PMID 15294971, 22853846]
PTMA (Prothymosin alpha) represses transcription of [this gene product] [TRRUST; PMID 21176371, 21575365]
RELA (Transcription factor p65) represses transcription of [this gene product] [ExTRI, NTNU.Curated, TRRUST, DoRothEA confidence D; PMID 15294971, 25194054]
CEBPA (CCAAT/enhancer-binding protein alpha) induces transcription of [this gene product] [ExTRI, GEREDB, NTNU.Curated, TRRUST, DoRothEA confidence D; PMID 15294971]
CREB1 (Cyclic AMP-responsive element-binding protein 1) induces transcription of [this gene product] [ExTRI, NTNU.Curated, TRRUST, DoRothEA confidence D; PMID 15294971]
ELF1 (ETS-related transcription factor Elf-1) induces transcription of [this gene product] [ExTRI, NTNU.Curated, TRRUST, DoRothEA confidence D; PMID 15294971]
ELK1 (ETS domain-containing protein Elk-1) induces transcription of [this gene product] [DoRothEA-reviews, ExTRI, NTNU.Curated, TRRUST, DoRothEA confidence A; PMID 15294971]
ETS2 (Protein C-ets-2) induces transcription of [this gene product] [ExTRI, NTNU.Curated, TRRUST, DoRothEA confidence D; PMID 15294971]
HDAC3 (Histone deacetylase 3) induces transcription of [this gene product] [TRRUST; PMID 25194054]
JUN (Transcription factor Jun) represses transcription of [this gene product] [ExTRI, NTNU.Curated; PMID 15294971]
NFKB1 (Nuclear factor NF-kappa-B p105 subunit) induces transcription of [this gene product] [TRRUST, DoRothEA confidence D; PMID 25194054]
Binding partners, no direction known: GRB2 [DOMINO, SPIKE; PMID 17474147]; NCK1 [DOMINO, SPIKE; PMID 17474147]; TOLLIP [Cui2007, Wang]

Intercellular roles and location: cell surface, cell surface ligand, extracellular, intracellular, plasma membrane transmembrane, receptor, transmembrane
SIGNOR pathways: EBV infection

Target: TLR9
Identifier: Q9NR96
Protein name: Toll-like receptor 9